Penoxsulam: biotransformation pathway (enviPath, EAWAG-SOIL)

Penoxsulam is rapidly converted to the 5-hydroxy (5-OH) metabolite by microbiological degradation. Further degradation of the 5-OH metabolite occurs to give BSTCA. BSTCA is further degraded to at least three minor metabolites including BST, SFA and BSA. The 5-OH and BSTCA metabolites are the only two metabolites that exceed 10% of applied. Mineralization to carbon dioxide was less than 2% and non-extractable residues reached a maximum of 10-16% after 120 days. Under aerobic conditions at 20 °C, the first-order DT50 was 22 to 58 days (average 32 days). The degradation rate is influenced by temperature, with a DT50 of 132 days at 6 °C and 15 days at 30 °C.